# EPHB2
Organism: Homo sapiens
Protein name: Ephrin type-B receptor 2

Receptors in cell-cell communication lists:
1. EFNB1 (Ephrin-B1): listed by Baccin 2019 (via LIANA), ConnectomeDB2025, HPMR (via LIANA), OmniPath ligrecextra; most lists have ligand and receptor the other way round; inferred from the human pair; PMID 22568954, 11983165, 11466320, 9330863, 8878483
2. EFNA5 (Ephrin-A5): listed by Baccin 2019 (via LIANA), ConnectomeDB2025, OmniPath ligrecextra; most lists have ligand and receptor the other way round; inferred from the human pair; PMID 22568954, 15107857
3. EFNB2 (Ephrin-B2): listed by Baccin 2019 (via LIANA), ConnectomeDB2025, OmniPath ligrecextra; most lists have ligand and receptor the other way round; inferred from the human pair; PMID 22568954, 11780069, 15951569, 15096211, 33961781
4. EFNB3 (Ephrin-B3): listed by Baccin 2019 (via LIANA), ConnectomeDB2025, OmniPath ligrecextra; most lists have ligand and receptor the other way round; inferred from the human pair; PMID 20410461, 22568954
5. EFNA1 (Ephrin-A1): listed by ConnectomeDB2025; inferred from the human pair; PMID 22568954
6. EFNA2 (Ephrin-A2): listed by ConnectomeDB2025; inferred from the human pair; PMID 22568954
7. EFNA3 (Ephrin-A3): listed by ConnectomeDB2025; inferred from the human pair; PMID 22568954
8. EFNA4 (Ephrin-A4): listed by ConnectomeDB2025; inferred from the human pair; PMID 22568954
9. EPHB2 (Ephrin type-B receptor 2): listed by ConnectomeDB2025; PMID 28747399